Pathway: pyridoxal 5'-phosphate salvage
Organism: Rhodopseudomonas palustris (strain BisB5)

Class: Cofactor metabolism

Sub-pathway: pyridoxal 5'-phosphate from pyridoxamine 5'-phosphate
Step 1 of 1: Pyridoxine/pyridoxamine 5'-phosphate oxidase, gene pdxH (RPD_1307), UniProt Q13BJ4, EC 1.4.3.5
  pyridoxamine 5'-phosphate + O2 + H2O = pyridoxal 5'-phosphate + H2O2 + NH4(+) [RHEA:15817]
  pyridoxine 5'-phosphate + O2 = pyridoxal 5'-phosphate + H2O2 [RHEA:15149]
  Cofactors: FMN
  Function: Catalyzes the oxidation of either pyridoxine 5'-phosphate (PNP) or pyridoxamine 5'-phosphate (PMP) into pyridoxal 5'-phosphate (PLP).
  Evidence for the pathway: by sequence model

Sub-pathway: pyridoxal 5'-phosphate from pyridoxine 5'-phosphate
Step 1 of 1: Pyridoxine/pyridoxamine 5'-phosphate oxidase, gene pdxH (RPD_1307), UniProt Q13BJ4, EC 1.4.3.5
  pyridoxamine 5'-phosphate + O2 + H2O = pyridoxal 5'-phosphate + H2O2 + NH4(+) [RHEA:15817]
  pyridoxine 5'-phosphate + O2 = pyridoxal 5'-phosphate + H2O2 [RHEA:15149]
  Cofactors: FMN
  Evidence for the pathway: by sequence model
